Organism: Homo sapiens

Regulation collected from pathway and interaction resources:
1. PRKCQ (Protein kinase C theta type) activates [this gene product] [NCI-PID, PhosphoSite, Wang, iPTMnet; PMID 15899849, 9819387]
2. Signalling regulators without a cited paper, each activates [this gene product]: DAG1, PRKCA [Cui2007, Wang]; GATA1, HGF [KEGG]; SOS1 [KEGG, Wang]; SOS2 [Wang]
3. E2F1 (Transcription factor E2F1) induces transcription of [this gene product] [GEREDB, PAZAR, SIGNOR, TRRUST, DoRothEA confidence A; PMID 18396012]
4. FOXP3 (Forkhead box protein P3) regulates transcription of [this gene product] [HTRIdb; PMID 20554955]
5. hsa-miR-21 targets the mRNA of [this gene product] [miRTarBase; PMID 20483747]
6. hsa-miR-29a-3p targets the mRNA of [this gene product] [miRTarBase; PMID 26794609]
7. Phosphorylation at Thr184 by PRKCQ [NCI-PID, PhosphoSite; PMID 15899849, 9819387]
8. Binding partners, no direction known: CACNG3 [KEGG, Wang]; DGKZ [HPRD, InnateDB; PMID 11257115]; PLCG1 [KEGG, Wang]; [this gene product] [HINT, NetPath; PMID 23908768, 17658605]; SKAP1 [NetPath, SPIKE; PMID 17658605]

Intercellular roles and location: intracellular, plasma membrane, receptor
NetPath pathways: T Cell Receptor (TCR)
SignaLink pathways: B-cell receptor; T-cell receptor

Target: RASGRP1
Identifier: O95267
Protein name: RAS guanyl-releasing protein 1